Operon: mtrA to yfnB operon
Species: Bacillus subtilis 168
Database: SubtiWiki

Genes in order:
1. mtrA (BSU_07340): methylthioribose transporter
2. yfnB (BSU_07330): unknown
